Regulated entity: MRC1
Type: protein
Organism: Homo sapiens
Identifier: P22897
Protein name: Macrophage mannose receptor 1

Curated causal relations that act on it:
1. STAT6 (Signal transducer and activator of transcription 6) increases the expression of MRC1 by transcriptional regulation (indirect).
  Evidence (PMID 20508200; Homo sapiens): Phosphorylated STAT6 dimerizes and translocates to the nucleus where it induces the expression of its target genes, including markers (Arg1, Chi3l3, Mrc1, Mgl1, and Retnla) and regulators (Pparalpha, Ppargamma and PGC-1?) of alternative activation.